Relations of Homo sapiens ADRA1D in PhosphoSitePlus, through Pathway Commons

ADRA1D has its phosphorylation controlled by GRK2 [PMID 29551601, 30419287]; PRKCA [PMID 29551601, 30419287].